Curated chemical-gene interactions, Comparative Toxicogenomics Database
Organism: Homo sapiens

Interactions in context:
- the compound inhibits the reaction [Troglitazone results in increased activity of MAP3K5 protein] (PMID 17975114)
- the compound inhibits the reaction [Troglitazone results in increased oxidation of TXN2 protein] (PMID 17975114)

Compound: mito-carboxy proxyl (MeSH C571715)
